MAL
Organism: Homo sapiens
Source: UniProt family, family

Members (6):
- MAL, MAL2, MALL, MYADM, MYADML2, PLLP